EC 2.4.1.325: TDP-N-acetylfucosamine:lipid II N-acetylfucosaminyltransferase

Reaction catalysed:
- beta-D-ManNAcA-(1->4)-alpha-D-GlcNAc-di-trans,octa-cis-undecaprenyl diphosphate + dTDP-4-acetamido-4,6-dideoxy-alpha-D-galactose = alpha-D-FucNAc4-(1->4)-beta-D-ManNAcA-(1->4)-D-GlcNAc-undecaprenyl diphosphate + dTDP + H(+)
Comments:
- Involved in the enterobacterial common antigen (ECA) biosynthesis in the bacterium Escherichia coli.
- The trisaccharide of the product (lipid III) is the repeat unit of ECA.
Class: Transferases (EC 2.-.-.-) > Glycosyltransferases (EC 2.4.-.-) > Hexosyltransferases (EC 2.4.1.-)
Rhea reactions: beta-D-ManNAcA-(1->4)-alpha-D-GlcNAc-di-trans,octa-cis-undecaprenyl diphosphate + dTDP-4-acetamido-4,6-dideoxy-alpha-D-galactose = alpha-D-FucNAc4-(1->4)-beta-D-ManNAcA-(1->4)-D-GlcNAc-undecaprenyl diphosphate + dTDP + H(+) (RHEA:28759)
Pathways recorded on its proteins:
- Bacterial outer membrane biogenesis; enterobacterial common antigen biosynthesis (58)

Swiss-Prot proteins (58 in 58 organisms):
- Citrobacter koseri (strain ATCC BAA-895 / CDC 4225-83 / SGSC4696): wecF (A8ACU5)
- Escherichia coli (strain 55989 / EAEC): wecF (B7L8D5)
- Escherichia coli (strain ATCC 8739 / DSM 1576 / NBRC 3972 / NCIMB 8545 / WDCM 00012 / Crooks): wecF (B1IWA7)
- Escherichia coli (strain K12 / DH10B): wecF (B1XAG4)
- Escherichia coli (strain K12 / MC4100 / BW2952): wecF (C4ZZ60)
- Escherichia coli (strain K12): wecF (P56258)
- Escherichia coli (strain SE11): wecF (B6I4D0)
- Escherichia coli (strain SMS-3-5 / SECEC): wecF (B1LLW6)
- Escherichia coli (strain UTI89 / UPEC): wecF (Q1R4E3)
- Escherichia coli O127:H6 (strain E2348/69 / EPEC): wecF (B7UNB1)
- Escherichia coli O139:H28 (strain E24377A / ETEC): wecF (A7ZTZ6)
- Escherichia coli O157:H7: wecF (Q8XAQ8)
- Escherichia coli O157:H7 (strain EC4115 / EHEC): wecF (B5YY41)
- Escherichia coli O17:K52:H18 (strain UMN026 / ExPEC): wecF (B7NF98)
- Escherichia coli O1:K1 / APEC: wecF (A1AHW2)
- Escherichia coli O45:K1 (strain S88 / ExPEC): wecF (B7MH57)
- Escherichia coli O6:H1 (strain CFT073 / ATCC 700928 / UPEC): wecF (Q8FBP9)
- Escherichia coli O6:K15:H31 (strain 536 / UPEC): wecF (Q0TAT1)
- Escherichia coli O7:K1 (strain IAI39 / ExPEC): wecF (B7NTE9)
- Escherichia coli O8 (strain IAI1): wecF (B7M5E0)
- Escherichia coli O81 (strain ED1a): wecF (B7MR14)
- Escherichia coli O9:H4 (strain HS): wecF (A8A6P8)
- Escherichia fergusonii (strain ATCC 35469 / DSM 13698 / CCUG 18766 / IAM 14443 / JCM 21226 / LMG 7866 / NBRC 102419 / NCTC 12128 / CDC 0568-73): wecF (B7LU63)
- Pectobacterium atrosepticum (strain SCRI 1043 / ATCC BAA-672) (Erwinia carotovora subsp. atroseptica): wecF (Q6CZF0)
- Pectobacterium carotovorum subsp. carotovorum (strain PC1): wecF (C6DHE4)
- Photorhabdus laumondii subsp. laumondii (strain DSM 15139 / CIP 105565 / TT01) (Photorhabdus luminescens subsp. laumondii): wecF (Q7MYM4)
- Salmonella agona (strain SL483): wecF (B5EZ52)
- Salmonella arizonae (strain ATCC BAA-731 / CDC346-86 / RSK2980): wecF (A9MJ17)
- Salmonella choleraesuis (strain SC-B67): wecF (Q57HS4)
- Salmonella dublin (strain CT_02021853): wecF (B5FN86)
- Salmonella enteritidis PT4 (strain P125109): wecF (B5QVI4)
- Salmonella gallinarum (strain 287/91 / NCTC 13346): wecF (B5RFR1)
- Salmonella heidelberg (strain SL476): wecF (B4TB25)
- Salmonella newport (strain SL254): wecF (B4SZ38)
- Salmonella paratyphi A (strain AKU_12601): wecF (B5BIU1)
- Salmonella paratyphi A (strain ATCC 9150 / SARB42): wecF (Q5PKK9)
- Salmonella paratyphi B (strain ATCC BAA-1250 / SPB7): wecF (A9MXG5)
- Salmonella paratyphi C (strain RKS4594): wecF (C0Q3A6)
- Salmonella schwarzengrund (strain CVM19633): wecF (B4TNU5)
- Salmonella typhi: wecF (Q8Z395)
- Salmonella typhimurium (strain LT2 / SGSC1412 / ATCC 700720): wecF (Q9L6Q8)
- Serratia proteamaculans (strain 568): wecF (A8G840)
- Shigella boydii serotype 18 (strain CDC 3083-94 / BS512): wecF (B2TU00)
- Shigella boydii serotype 4 (strain Sb227): wecF (Q31UJ1)
- Shigella dysenteriae serotype 1 (strain Sd197): wecF (Q329X1)
- Shigella flexneri: wecF (Q83PH8)
- Shigella flexneri serotype 5b (strain 8401): wecF (Q0SYY3)
- Shigella sonnei (strain Ss046): wecF (Q3YVH0)
- Yersinia enterocolitica serotype O:8 / biotype 1B (strain NCTC 13174 / 8081): wecF (A1JI79)
- Yersinia pestis: wecF (Q8ZAF0)
- Yersinia pestis (strain Pestoides F): wecF (A4TRB6)
- Yersinia pestis bv. Antiqua (strain Angola): wecF (A9R8I9)
- Yersinia pestis bv. Antiqua (strain Antiqua): wecF (Q1CBP2)
- Yersinia pestis bv. Antiqua (strain Nepal516): wecF (Q1CNJ1)
- Yersinia pseudotuberculosis serotype I (strain IP32953): wecF (Q66G07)
- Yersinia pseudotuberculosis serotype IB (strain PB1/+): wecF (B2K058)
- Yersinia pseudotuberculosis serotype O:1b (strain IP 31758): wecF (A7FD60)
- Yersinia pseudotuberculosis serotype O:3 (strain YPIII): wecF (B1JPZ9)
